SNORD56B (Homo sapiens): relations recorded in Comparative Toxicogenomics Database

SNORD56B is affected by Lactic Acid [PMID 30851411]; benzo[a]pyrene [PMID 27901495]; versicolorin A [PMID 32106047].